Dichlorvos
Equus caballus, Comparative Toxicogenomics Database, MeSH D004006

Dichlorvos results in decreased activity of protein:
- ACHE (PMID 8585661)
- BCHE (PMID 235931)

Dichlorvos analog results in decreased activity of protein:
- BCHE (PMID 236606)
